Organism: Homo sapiens
Location: Membrane; Multi-pass membrane protein (Potential)
General function: Involved in bile acid:sodium symporter activity
Domains: SBF (PF01758)

Associated metabolites
Sodium

Gene Ontology
Cellular component: integral to membrane
Component: cell part; membrane
Function: transporter activity; bile acid:sodium symporter activity; organic acid:sodium symporter activity; organic acid transmembrane transporter activity; substrate-specific transmembrane transporter activity; transmembrane transporter activity
Molecular function: bile acid:sodium symporter activity
Process: sodium ion transport; monovalent inorganic cation transport; cation transport; ion transport; transport; establishment of localization

References
PMID 14702039, PMID 15489334

Protein: Sodium/bile acid cotransporter 5 (gene SLC10A5, UniProt Q5PT55, HMDBP09063, locus 8q21.13); also called Na(+)/bile acid cotransporter 5, Solute carrier family 10 member 5